EC 2.4.1.223: glucuronosyl-galactosyl-proteoglycan 4-alpha-N-acetylglucosaminyltransferase (BRENDA)
Reaction: UDP-N-acetyl-alpha-D-glucosamine + [protein]-3-O-(beta-D-GlcA-(1->3)-beta-D-Gal-(1->3)-beta-D-Gal-(1->4)-beta-D-Xyl)-L-serine = UDP + [protein]-3-O-(alpha-D-GlcNAc-(1->4)-beta-D-GlcA-(1->3)-beta-D-Gal-(1-A>3)-beta-D-Gal-(1->4)-beta-D-Xyl)-L-serine
Class: Transferases > Glycosyltransferases > Hexosyltransferases
Synonyms: alpha-N-acetylglucosaminyltransferase I, alpha1,4-N-acetylglucosaminyltransferase, botv, brother of tout-velu, Galntl-1, glucuronosylgalactosylproteoglycan 4-alpha-N-acetylglucosaminyltransferase, N-acetylgalactosaminyltransferase-like 1
KEGG pathways: Glycosaminoglycan biosynthesis - heparan sulfate / heparin
MetaCyc pathways: heparan sulfate biosynthesis

Protein in Homo sapiens: genes EXTL1 and EXTL3 [Kim 2001]; recombinant enzyme lacking first N-terminal 57 amino acids to give a soluble protein, expression in malignant fibrous histocytoma cell line [Kitagawa 1999]; studied in [Kim 2003]; EXTL3 (O43909) [Awad 2018]; EXTL3 (O43909), EXTL2 (Q9UBQ6) [Sembajwe 2018]
Natural substrates and products in Homo sapiens: UDP-N-acetyl-D-glucosamine + beta-D-glucuronosyl-(1-3)-beta-D-galactosyl-(1-3)-beta-D-galactosyl-(1-4)-beta-D-xylosyl-proteoglycan -> UDP + alpha-N-acetyl-D-glucosaminyl-(1-4)-beta-D-glucuronosyl-(1-3)-beta-D-galactosyl-(1-3)-beta-D-galactosyl-(1-4)-beta-D-xylosyl-proteoglycan (essential in the heparan sulfate biosynthesis) [Kim 2001]
Substrates and products in Homo sapiens: UDP-N-acetyl-D-glucosamine + beta-D-glucuronosyl-(1-3)-beta-D-galactosyl-(1-3)-beta-D-galactosyl-(1-4)-beta-D-xylosyl-proteoglycan -> UDP + alpha-N-acetyl-D-glucosaminyl-(1-4)-beta-D-glucuronosyl-(1-3)-beta-D-galactosyl-(1-3)-beta-D-galactosyl-(1-4)-beta-D-xylosyl-proteoglycan [Kim 2001]; UDP-N-acetyl-D-glucosamine + beta-D-glucuronosyl-(1-3)-beta-D-galactosyl-1-O-benzyloxycarbonyl -> UDP + alpha-N-acetyl-D-glucosaminyl-(1-4)-beta-D-glucuronosyl-(1-3)-beta-D-galactosyl-1-O-benzyloxycarbonyl [Kim 2001]; no transfer of N-acetylglucosamine to beta-D-glucuronosyl-(1-3)-beta-D-galactosyl-(1-3)-beta-D-galactosyl-(1-4)-beta-D-xylosyl-1-O-Ser [Kitagawa 1999]; UDP-N-acetyl-D-galactosamine + beta-D-glucuronosyl-(1-3)-beta-D-galactosyl-(1-3)-beta-D-galactosyl-(1-4)-beta-D-xylosyl-1-O-Ser -> UDP + alpha-N-acetyl-D-galactosaminyl-(1-4)-beta-D-glucuronosyl-(1-3)-beta-D-galactosyl-(1-3)-beta-D-galactosyl-(1-4)-beta-D-xylosyl-1-O-Ser (46% of the rate with beta-D-glucuronosyl-(1-3)-beta-D-galactosyl-1-O-naphthalenemethanol) [Kitagawa 1999]; UDP-N-acetyl-D-galactosamine + beta-D-glucuronosyl-(1-3)-beta-D-galactosyl-1-O-naphthalenemethanol -> UDP + alpha-N-acetyl-D-galactosaminyl-(1-4)-beta-D-glucuronosyl-(1-3)-beta-D-galactosyl1-O-naphthalenemethanol [Kitagawa 1999]; UDP-N-acetyl-D-galactosamine + beta-D-glucuronosyl-(1-3)-beta-D-N-acetylgalactosamine -> UDP + alpha-N-acetyl-D-galactosaminyl-(1-4)-beta-D-glucuronosyl-(1-3)-beta-D-N-acetylgalactosamine [Kitagawa 1999]; UDP-N-acetyl-D-glucosamine + beta-D-glucuronosyl-(1-3)-beta-D-galactosyl-1-O-naphthalenemethanol -> UDP + alpha-N-acetyl-D-glucosaminyl-(1-4)-beta-D-glucuronosyl-(1-3)-beta-D-galactosyl1-O-naphthalenemethanol (28% of the rate with UDP-N-acetyl-D-galactosamine) [Kitagawa 1999]; activity is only detectable when enzymes are coexpressed, a mixture of individually expressed enzymes is inactive; products: (not stated) [Kim 2003]; UDP-N-acetyl-D-glucosamine + alpha-thrombomodulin 55% of the activity with beta-D-glucuronosyl-(1-3)-beta-D-galactosyl-1-beta-O-C2H4NHCbz; products: UDP + alpha-N-acetyl-D-glucosaminyl-alpha-thrombomodulin [Kim 2003]; UDP-N-acetyl-D-glucosamine + beta-D-glucuronosyl-(1-3)-beta-D-galactosyl-(1-3)-beta-D-galactosyl-(1-4)-beta-D-xylosyl-1-beta-O-Ser-Gly-Trp-Pro-Asp-Gly -> UDP + alpha-N-acetyl-D-glucosaminyl-(1-4)-beta-D-glucuronosyl-(1-3)-beta-D-galactosyl-(1-3)-beta-D-galactosyl-(1-4)-beta-D-xylosyl-1-beta-O-Ser-Gly-Trp-Pro-Asp-Gly 18% of the activity with beta-D-glucuronosyl-(1-3)-beta-D-galactosyl-1-beta-O-C2H4NHCbz [Kim 2003]
Substrates and products in Homo sapiens: UDP-N-acetyl-D-glucosamine + beta-D-glucuronosyl-(1-3)-beta-D-galactosyl-1-beta-O-C2H4NHCbz -> UDP + alpha-N-acetyl-D-glucosaminyl-(1-4)-beta-D-glucuronosyl-(1-3)-beta-D-galactosyl-1-beta-O-C2H4NHCbz [Kim 2003]; UDP-N-acetyl-D-glucosamine + glypican-1 30% of the activity with beta-D-glucuronosyl-(1-3)-beta-D-galactosyl-1-beta-O-C2H4NHCbz; products: UDP + alpha-N-acetyl-D-glucosaminyl-glypican-1 [Kim 2003]
Function in Homo sapiens: physiological function (the EXTL3 enzyme mainly works as an initiator in heparan sulfate biosynthesis) [Awad 2018]
Expression in Homo sapiens: down-regulated (the expression of EXTL2 is down-regulated in MCF7 cells) [Sembajwe 2018]; down-regulated (the expression of EXTL3 is reduced in all cancer cell lines) [Sembajwe 2018]; up-regulated (EXTL2 is upregulated in MDA-MB-231 and HCC38 epithelial breast carcinoma cell lines) [Sembajwe 2018]; up-regulated (the expression of EXTL2 is highly upregulated in MDA-MB-231 cells, and HCC38 cells) [Sembajwe 2018]
Localisation in Homo sapiens: membrane (human EXTL3 is inserted into the Golgi apparatus membrane by an N-terminal transmembrane helix of 20 residues, followed by an unstructured protein segment of about 18 residues, rich in charged amino acids, and then around 80 residues of coiled-coil structure that may play a role in positioning and/or orienting the following catalytic domains on the Golgi membrane) [Awad 2018]
Source tissue in Homo sapiens: liver (fetal liver) [Kitagawa 1999]; ubiquitous expression of gene [Kitagawa 1999]; breast cancer cell line (epithelial breast carcinoma cell line) [Sembajwe 2018]; HCC-38 cell [Sembajwe 2018]; MCF-7 cell [Sembajwe 2018]; MDA-MB-231 cell [Sembajwe 2018]
Variants in Homo sapiens: activity is only detectable when enzymes EXT1 and EXT2are coexpressed, a mixture of individually expressed enzymes is inactive [Kim 2003]
Thermal stability in Homo sapiens: 59 °C (high temperatures (about 59°C) are required to denaturation) [Awad 2018]
Cloning in Homo sapiens: expression in COS-1 cells, lacking the putative NH2-terminal transmembrane and cytoplasmic domains [Kim 2001]; human lumenal N-glycosylated EXTL3 (EXTL3DELTAN) is cloned, expressed in human embryonic kidney cells [Awad 2018]
Purification in Homo sapiens: recombinant enzyme lacking first N-terminal 57 amino acids to give a soluble protein, expression in malignant fibrous histiocytoma cell line [Kitagawa 1999]
Names used in Homo sapiens: EXTL3 [Awad 2018, Sembajwe 2018]; EXTL2 [Sembajwe 2018]
Organism in Homo sapiens: recombinant enzymes EXT1 and EXT2, activity is only detectable when enzymes are coexpressed, a mixture of individually expressed enzymes is inactive [Kim 2003]

Protein in Drosophila melanogaster: botv (Q9XZ08) (gene DEXT3) [Kim 2002]; enzyme botv, homologue of mammalian EXTL3 [Han 2005]
Natural substrates and products in Drosophila melanogaster: UDP-N-acetyl-D-glucosamine + beta-D-glucuronosyl-(1-3)-beta-D-galactosyl-(1-3)-beta-D-galactosyl-(1-4)-beta-D-xylosyl-proteoglycan -> UDP + alpha-N-acetyl-D-glucosaminyl-(1-4)-beta-D-glucuronosyl-(1-3)-beta-D-galactosyl-(1-3)-beta-D-galactosyl-(1-4)-beta-D-xylosyl-proteoglycan (essential in the heparan sulfate biosynthesis) [Kim 2002]
Substrates and products in Drosophila melanogaster: UDP-N-acetyl-D-glucosamine + beta-D-glucuronosyl-(1-3)-beta-D-galactosyl-(1-3)-beta-D-galactosyl-(1-4)-beta-D-xylosyl-proteoglycan -> UDP + alpha-N-acetyl-D-glucosaminyl-(1-4)-beta-D-glucuronosyl-(1-3)-beta-D-galactosyl-(1-3)-beta-D-galactosyl-(1-4)-beta-D-xylosyl-proteoglycan [Kim 2002]; UDP-N-acetyl-D-glucosamine + beta-D-glucuronosyl-(1-3)-beta-D-galactosyl-1-O-benzyloxycarbonyl -> UDP + alpha-N-acetyl-D-glucosaminyl-(1-4)-beta-D-glucuronosyl-(1-3)-beta-D-galactosyl-1-O-benzyloxycarbonyl [Kim 2002]
Localisation in Drosophila melanogaster: endoplasmic reticulum [Han 2005]; Golgi apparatus [Han 2005]
Variants in Drosophila melanogaster: enzyme null mutant, defects in Hedgehog, Wingless and Decapentaplegic signalling [Han 2005]
Cloning in Drosophila melanogaster: expression in Cos-1 cells [Kim 2002]
Names used in Drosophila melanogaster: botv [Han 2005]; brother of tout-velu [Han 2005]

Protein in Xenopus laevis: galnt1.S (Q6PA81) [Herr 2008]
Natural substrates and products in Xenopus laevis: N-acetylgalactosaminyltransferase-like 1 specifically interferes with the activity of TGF-beta type II receptor ActR-IIB in vivo [Herr 2008]
Substrates and products in Xenopus laevis: UDP-N-acetyl-D-galactosamine + beta-D-glucuronosyl-(1-3)-beta-D-galactosyl-(1-3)-beta-D-galactosyl-(1-4)-beta-D-xylosyl-1-O-Ser -> UDP + alpha-N-acetyl-D-galactosaminyl-(1-4)-beta-D-glucuronosyl-(1-3)-beta-D-galactosyl-(1-3)-beta-D-galactosyl-(1-4)-beta-D-xylosyl-1-O-Ser [Herr 2008]
Inhibitors (-) in Xenopus laevis: benzyl-N-acetyl-D-galactosamine [Herr 2008]
Source tissue in Xenopus laevis: mesoderm [Herr 2008]; neural crest [Herr 2008]; notochord [Herr 2008]; spinal cord [Herr 2008]
Names used in Xenopus laevis: Galntl-1 [Herr 2008]; N-acetylgalactosaminyltransferase-like 1 [Herr 2008]

Protein in Caenorhabditis elegans: gene rib-2 [Kitagawa 2001]
Natural substrates and products in Caenorhabditis elegans: UDP-N-acetyl-D-glucosamine + beta-D-glucuronosyl-(1-3)-beta-D-galactosyl-(1-3)-beta-D-galactosyl-(1-4)-beta-D-xylosyl-proteoglycan -> UDP + alpha-N-acetyl-D-glucosaminyl-(1-4)-beta-D-glucuronosyl-(1-3)-beta-D-galactosyl-(1-3)-beta-D-galactosyl-(1-4)-beta-D-xylosyl-proteoglycan (initiation and elongation of heparan sulfate) [Kitagawa 2001]
Substrates and products in Caenorhabditis elegans: UDP-N-acetyl-D-glucosamine + beta-D-glucuronosyl-(1-3)-beta-D-galactosyl-1-O-benzyloxycarbonyl -> UDP + alpha-N-acetyl-D-glucosaminyl-(1-4)-beta-D-glucuronosyl-(1-3)-beta-D-galactosyl-1-O-benzyloxycarbonyl [Kitagawa 2001]
Cloning in Caenorhabditis elegans: expression in COS-1 cells, truncated form , lacking the first 58 N-terminal amino acids [Kitagawa 2001]

Protein in Mus musculus: Extl2 (Q9ES89) [Nadanaka 2018]
Function in Mus musculus: physiological function (EXTL2 functions in chain termination of heparan sulfate. EXTL2 controls FGF2 signaling through regulation of heparan sulfate biosynthesis) [Nadanaka 2018]
Source tissue in Mus musculus: embryonic fibroblast [Nadanaka 2018]
Names used in Mus musculus: Exostosin-like 2 [Nadanaka 2018]

References:
[Kitagawa 2001] Kitagawa, H.; Egusa, N.; Tamura, J.I.; Kusche-Gullberg, M.; Lindahl, U.; Sugahara, K. rib-2, a Caenorhabditis elegans homolog of the human tumor suppressor EXT genes encodes a novel alpha-1,4-N-acetylglucosaminyltransferase involved in the biosynthetic initiation and elongation of heparan sulfate (2001), J. Biol. Chem., 276, 4834-4838.
[Kim 2001] Kim, B.T.; Kitagawa, H.; Tamura, J.I.; Saito, T.; Kusche-Gullberg, M.; Lindahl, U.; Sugahara, K. Human tumor suppressor EXT gene family members EXTL1 and EXTL3 encode alpha-1,4-N-acetylglucosaminyltransferases that likely are involved in heparan sulfate/heparin biosynthesis (2001), Proc. Natl. Acad. Sci. USA, 98, 7176-7181.
[Kim 2002] Kim, B.T.; Kitagawa, H.; Tamura, J.I.; Kusche-Gullberg, M.; Lindahl, U.; Sugahara, K. Demonstration of a novel gene DEXT3 of Drosophila melanogaster as the essential N-acetylglucosamine transferase in the heparan sulfate biosynthesis: Chain initiation and elongation (2002), J. Biol. Chem., 277, 13659-13665.
[Han 2005] Han, C.; Belenkaya, T.Y.; Khodoun, M.; Tauchi, M.; Lin, X.; Lin, X. Distinct and collaborative roles of Drosophila EXT family proteins in morphopgen signalling and gradient formation (2005), Development, 131, 1563-1575.
[Kitagawa 1999] Kitagawa, H.; Shimakawa, H.; Sugahara, K. The tumor suppressor EXT-like gene EXTL2 encodes an alpha1,4N-acetylhexosaminyltransferase that transfers N-acetylgalactosamine and N-acetylglucosamine to the common glucosaminoglycan-protein linkage region. The key enzyme for the chain initiation of heparan sulfate (1999), J. Biol. Chem., 274, 13933-13937.
[Kim 2003] Kim, B.T.; Kitagawa, H.; Tanaka, J.; Tamura, J.I.; Sugahara, K. In vitro heparan sulfate polymerization: crucial roles of core protein moieties of primer substrates in addition to the EXT1-EXT2 interaction (2003), J. Biol. Chem., 278, 41618-41623.
[Herr 2008] Herr, P.; Korniychuk, G.; Yamamoto, Y.; Grubisic, K.; Oelgeschlaeger, M. Regulation of TGF-beta signalling by N-acetylgalactosaminyltransferase-like 1 (2008), Development, 135, 1813-1822.
[Awad 2018] Awad, W.; Kjellstroem, S.; Svensson Birkedal, G.; Mani, K.; Logan, D.T. Structural and biophysical characterization of human EXTL3 domain organization, glycosylation, and solution structure (2018), Biochemistry, 57, 1166-1177 .
[Nadanaka 2018] Nadanaka, S.; Kitagawa, H. Exostosin-like 2 regulates FGF2 signaling by controlling the endocytosis of FGF2 (2018), Biochim. Biophys. Acta Gen. Subj., 1862, 791-799 .
[Sembajwe 2018] Sembajwe, L.; Katta, K.; Gronning, M.; Kusche-Gullberg, M. The exostosin family of glycosyltransferases MRNA expression profiles and heparan sulphate structure in human breast carcinoma cell lines (2018), Biosci. Rep., 38, 1-12 .